EIF2B5 (Homo sapiens): relations recorded in Comparative Toxicogenomics Database
Pathway Commons computed the links between genes from records about chemicals. Many just mean that two genes share a chemical or a treatment in the cited papers.

EIF2B5 has its expression controlled by INS [PMID 28628672].
EIF2B5 is affected by 2,2',4,4'-Tetrabromodiphenyl ether [PMID 31675489]; 2,4,6-tribromophenol [PMID 31675489]; 2,4-dibromophenyl 2,4,6-tribromophenyl ether [PMID 31675489]; 3,3',5,5'-tetrabromobisphenol A [PMID 31675489]; 3-isobutyl-1-methyl-7H-xanthine [PMID 28628672]; FR900359 [PMID 37730182]; N(alpha)-methyl-L-tryptophan [PMID 31054353]; Resveratrol [PMID 23557933]; acrolein [PMID 32699268]; alpha-pinene [PMID 32699268]; bisphenol A [PMID 31675489]; bisphenol F [PMID 28628672]; cadmium atom [PMID 21120746]; colforsin daropate hydrochloride [PMID 16751804]; copper(II) sulfate [PMID 19549813]; decabromodiphenyl ether [PMID 31675489]; dexamethasone [PMID 28628672]; doxorubicin [PMID 29385562]; haloperidol [PMID 34122009]; indometacin [PMID 28628672]; ivermectin [PMID 32959892]; ozone [PMID 32699268]; volatile organic compound [PMID 32699268].